Protein complexes predicted from mass spectrometry experiments, hu.MAP 3.0, confidence level 6 of 6 (1 is the highest)
Organism: Homo sapiens
Each line gives the genes, then the name.

TIPE2, LGALS12, NPTN -> Complex 12962.1
KRT18, HIRA, PAN2, PAN3, SPATA1, UBN2, TLK2, CDAN1, UBN1, ASF1B, TLK1, CADPS, ASF1A, CDIN1, CABIN1 -> Complex 12963.1
MAPRE2, MAPRE1, RNF175, GAS2L2, MAPRE3 -> Complex 12964.1
MIX23, MICAL3, MICALL2 -> Complex 12965.1
FGF19, PRL, GH2, GDNF, CCL23, FDCSP, XPNPEP3 -> Complex 12966.1
PTP4A3, SCNN1D, CFAP74 -> Complex 12967.1
DEFB135, ATRNL1, RNF157 -> Complex 12968.1
PUS10, ABITRAM, ZHX2 -> Complex 12969.1
OPLAH, JAK2, ARHGAP18, PTGES2 -> Complex 12970.1
CD96, GBE1, CXCL16, TMEM260 -> Complex 12971.1
OAT, MAS1, CFAP141, DPP3 -> Complex 12972.1
BRCA1, CDKN3, R3HCC1L -> Complex 12973.1
DHRS12, F5GYL9, FABP7, USP2, DUSP14, LYPLA2, FOS, OPN1LW, VSIG8, TYRP1, S100A3, TSPAN7, RGR, PLCD1, PLP2, SELENBP1, TXNRD1, CXorf66, CALHM4, TEX35, ATG9B, PYHIN1, HEPHL1, NPSR1, CAPN12, LYG2, DSG4, PLD5, IQUB, TMEM35B, ENGASE, IL31RA, CSGALNACT1, LRRC15, IL38, SPRR4, SGIP1, OR51E2, SLC40A1, SPINK5, SPTLC3, PEMT, POLG2, FBXL4, PADI3, OAZ3, LRCH1, NEU2, CRYBG1 -> Complex 12974.1
TKTL1, SCN1B, C6orf136, UBL4B, Q8NAP1, RNF126, ANKZF1 -> Complex 12975.1
MAP3K13, NUDT6, NRGN, KLHL20 -> Complex 12976.1
PTMA, UVSSA, FCRL1, PPIL3, PTTG2, PLCL2 -> Complex 12977.1
PLEKHB2, CGRRF1 -> Complex 12978.1
EPHA3, MARCHF1, LRRIQ1 -> Complex 12979.1
TDRD7, PIMREG, H2AJ -> Complex 12980.1
ARID3C, TRIM24, TRAF3IP2, SKIL, BCAR1, QPRT, JMJD1C, RNF212, BEX5, MPND, SH2D3C, RAVER2, SATB2 -> Complex 12981.1
SEC22A, CGREF1, METRN -> Complex 12982.1
ZAR1L, HMBOX1, FAM117A -> Complex 12983.1
SOWAHB, DIAPH1, DIAPH2, SOWAHC, RNF169, ZNF503, HIPK2, ZNF703, FBRSL1, FAM53C -> Complex 12984.1
SURF1, NMNAT2 -> Complex 12985.1
TBKBP1, TRAF5, HTRA2, BBOX1, CXCL1, SYCN, TRAF2, TRAF1, BIRC3, BIRC2, IKBKE, TANK, AZI2, DIABLO, TBK1, IRAK3 -> Complex 12986.1
ZNF3, PRKCI, PRKCZ, LLGL1, PTPN21, FLYWCH1, LLGL2, WWC1, KBTBD8, PARD3, KBTBD7, USP6NL, BEGAIN, PARD6G, PARD6B, PARD6A, RGL1 -> Complex 12987.1
HOXC4, HOXB5, EFR3B -> Complex 12988.1
FCHO1, GNA15, UBE2Q1, DMXL2, EGLN2, TEP1, C1QTNF6, C1QTNF2, UBA5, WDCP -> Complex 12989.1
RASIP1, PPP1R18, CSRNP2 -> Complex 12990.1
CPA3, DMTN -> Complex 12991.1
GPR183, TGFBR3, DOLPP1, FAM193B, NRXN3 -> Complex 12992.1
STK17B, CD80, DPH6, B3GAT1 -> Complex 12993.1
PPP1R12A, PHF7, NUAK2 -> Complex 12994.1
SCG5, FABP4 -> Complex 12995.1
CHGA, PLIN5, SAPCD2 -> Complex 12996.1
CASQ2, TFAM, CCDC8, EPB41L4B, KLHL11 -> Complex 12997.1
IFI27L1, PIMREG, H2AJ, C9orf78, ORC6 -> Complex 12998.1
MEN1, CYP4X1, KMT2C, UNKL -> Complex 12999.1
WDPCP, MYL4, OSBPL9, FUZ, CPLANE2, OSBPL11, INTU -> Complex 13000.1
RPS11, BRSK2 -> Complex 13001.1
